Network: HIV Vpr to CDC25-cell cycle G2M
KEGG network element N00458, Homo sapiens
Type: Pathogen

Definition:
Vpr -| CDC25C

Steps:
1) Vpr (vpr) inhibits CDC25C.

Perturbants:
- K22202 (Vpr)  vpr; HIV-1 virus protein R

Genes:
- CDC25C; cell division cycle 25C (GeneID 995)

Network maps:
- Human immunodeficiency virus 1 (HIV-1) (nt06161)

Pathways:
- Human immunodeficiency virus 1 infection (hsa05170)

Diseases:
- HIV infection (H01563)

References:
- Bagga S and Bouchard MJ. Cell cycle regulation during viral infection. Methods Mol Biol 1170:165-227 (2014) doi:10.1007/978-1-4939-0888-2_10
- Goh WC et al. The human immunodeficiency virus Vpr protein binds Cdc25C: implications for G2 arrest. Virology 318:337-49 (2004) doi:10.1016/j.virol.2003.10.007
